Reaction: chenodeoxycholoyl-24-O-(beta-D-glucuronate) (MNXM1092652) [side 1] + H(+) (MNXM1) [side 2] + ADP (MNXM40333) [side 2] + phosphate (MNXM9) [side 2] = chenodeoxycholoyl-24-O-(beta-D-glucuronate) (MNXM1092652) [side 2] + ATP (MNXM3) [side 2] + H2O (WATER) [side 2]
Mass and charge balanced. Transport between compartments.
Compounds:
- chenodeoxycholoyl-24-O-(beta-D-glucuronate) (MNXM1092652; chebi:136899), C30H47O10, charge -1, SMILES C[C@H](CCC(=O)O[C@@H]1O[C@H](C(=O)[O-])[C@@H](O)[C@H](O)[C@H]1O)[C@H]1CC[C@H]2[C@@H]3[C@H](O)C[C@@H]4C[C@H](O)CC[C@]4(C)[C@H]3CC[C@]12C
- H(+) (MNXM1; mnx:PROTON), H, charge 1, SMILES [H+]
- ADP (MNXM40333; chebi:456216), C10H12N5O10P2, charge -3, SMILES NC1=NC=NC2=C1N=CN2[C@@H]1O[C@H](COP(=O)([O-])OP(=O)([O-])[O-])[C@@H](O)[C@H]1O
- phosphate (MNXM9; chebi:43474), HO4P, charge -2, SMILES [H]OP(=O)([O-])[O-]
- ATP (MNXM3; chebi:30616), C10H12N5O13P3, charge -4, SMILES NC1=NC=NC2=C1N=CN2[C@@H]1O[C@H](COP(=O)([O-])OP(=O)([O-])OP(=O)([O-])[O-])[C@@H](O)[C@H]1O
- H2O (WATER; mnx:WATER), H2O, charge 0, SMILES [H]O[H]

The same reaction in each source database:
- BiGG: ADP C10H12N5O10P2 [cytosol] + H+ [cytosol] + Phosphate [cytosol] + Chenodeoxycholic acid-24glucuronide, CDCA-24G [extracellular] = ATP C10H12N5O13P3 [cytosol] + H2O H2O [cytosol] + Chenodeoxycholic acid-24glucuronide, CDCA-24G [cytosol]

Names: Glucuronidated bile acid excretion (CDCA-24G)

Source identifiers: BiGG CDCA24Gte
MetaNetX MNXR155067
